L-phenylalanine degradation in Coccidioides posadasii (strain RMSCC 757 / Silveira) (Valley fever fungus)

Class: Amino-acid degradation

Sub-pathway: acetoacetate and fumarate from L-phenylalanine
Step 3 of 6: 4-hydroxyphenylpyruvate dioxygenase, gene TCRP, UniProt E9CWP5, EC 1.13.11.27
  3-(4-hydroxyphenyl)pyruvate + O2 = homogentisate + CO2 [RHEA:16189]
  Cofactors: Fe cation
